Candidate Homo sapiens genes, from OCR of the figure and alias matching: SOCS1, SOCS3, PTPRD, DUSP22, STAT3, PTPN1, PTPN2, PIAS3, SRC, PDLIM2

Caption: JAK proteins bind to the Box 1 and Box 2 domains in the intracellular portion of IL-6 receptor subunit-β (gp130). This leads to JAK-mediated phosphorylation of gp130 at several tyrosine residues, including four C-terminal residues that serve as docking sites for STAT3. Once bound to gp130, STAT3 is phosphorylated by JAKs at tyrosine 705, leading to STAT3 dimerization and nuclear translocation, followed by STAT3-mediated transcription of target genes. The figure shows signalling initiated by classic signalling. Trans-signalling pathways initiate downstream signalling in the same fashion. Tyrosine phosphorylation of STAT3 can also be induced by other oncogenic proteins, including SRC and BCR–ABL1. IL-6/JAK/STAT3 signalling is negatively regulated by a number of mechanisms. Suppressor of cytokine signalling (SOCS) 1 and SOCS3 bind to and inhibit the kinase activity of JAKs. SOCS3 is a STAT3 target gene; following transcription, SOCS3 then acts as a component of a negative-feedback loop that maintains tight regulation of this pathway. The following phosphatases also have a role in the negative regulation of this pathway: tyrosine-protein phosphatase non-receptor type 6 (SHP1; also known as PTPN6); tyrosine-protein phosphatase non-receptor type 11 (SHP2); dual specificity protein phosphatase 22 (DUSP22); receptor-type tyrosine-protein phosphatase-δ (PTPRD); receptor-type tyrosine-protein phosphatase T (PTPRT); tyrosine-protein phosphatase non-receptor type 1 (PTPN1); tyrosine-protein phosphatase non-receptor type 2 (PTPN2). Protein inhibitor of activated STAT3 (PIAS3), an E3 SUMO protein ligase, as well as PDZ and LIM domain protein 2 (PDLIM2), an ubiquitin E3 ligase, are additional endogenous proteins that inhibit STAT3 by mediating STAT3 degradation. The expression of PIAS3 and PDLIM2 can be inhibited by oncogenic microRNAs (miRNAs): miR-18a targets PIAS3, whereas miR-221 and miR-222 target PDLIM2. Another miRNA, miR-551b-3p, promotes STAT3 gene expression. Other miRNAs act to negatively regulate the IL-6/JAK/STAT3 pathway: expression of IL6R is inhibited by miR-218 and miR-34a, while STAT3 expression is inhibited by miR-17-5p, miR-20a, and miR-124.
Paper: Targeting the IL-6/JAK/STAT3 signalling axis in cancer. Daniel E. Johnson, et al. Nat Rev Clin Oncol. ;15(4):234-248. PMC5858971, F2
Pathway figure: Targeting the IL-6/JAK/STAT3 signalling axis in cancer
